Methylthiouracil
Homo sapiens, Comparative Toxicogenomics Database, MeSH D008779

Interactions in context:
- Methylthiouracil inhibits the reaction [lipopolysaccharide, Escherichia coli O111 B4 results in increased expression of ADAM17 protein] (PMID 26298005)
- Methylthiouracil inhibits the reaction [Tetradecanoylphorbol Acetate results in increased expression of ADAM17 protein] (PMID 26298005)
- Methylthiouracil inhibits the reaction [lipopolysaccharide, Escherichia coli O111 B4 results in increased expression of ICAM1 mRNA] (PMID 26298005)
- Methylthiouracil inhibits the reaction [lipopolysaccharide, Escherichia coli O111 B4 results in increased expression of ICAM1 protein] (PMID 26298005)
- Methylthiouracil inhibits the reaction [lipopolysaccharide, Escherichia coli O111 B4 results in increased expression of IL6 protein] (PMID 26298005)
- Methylthiouracil inhibits the reaction [lipopolysaccharide, Escherichia coli O111 B4 results in increased phosphorylation of JAK2 protein] (PMID 26298005)
- Methylthiouracil inhibits the reaction [lipopolysaccharide, Escherichia coli O111 B4 results in increased phosphorylation of MAPK1 protein] (PMID 26298005)
- Methylthiouracil inhibits the reaction [lipopolysaccharide, Escherichia coli O111 B4 results in increased phosphorylation of MAPK3 protein] (PMID 26298005)
- Methylthiouracil inhibits the reaction [lipopolysaccharide, Escherichia coli O111 B4 results in increased expression of PROCR protein modified form] (PMID 26298005)
- Methylthiouracil inhibits the reaction [Tetradecanoylphorbol Acetate results in increased expression of PROCR protein modified form] (PMID 26298005)
- Methylthiouracil inhibits the reaction [TNF protein results in increased expression of PROCR protein modified form] (PMID 26298005)
- Methylthiouracil inhibits the reaction [lipopolysaccharide, Escherichia coli O111 B4 results in increased phosphorylation of RELA protein] (PMID 26298005)
- Methylthiouracil inhibits the reaction [lipopolysaccharide, Escherichia coli O111 B4 results in increased expression of SELE mRNA] (PMID 26298005)
- Methylthiouracil inhibits the reaction [lipopolysaccharide, Escherichia coli O111 B4 results in increased expression of SELE protein] (PMID 26298005)
- Methylthiouracil inhibits the reaction [lipopolysaccharide, Escherichia coli O111 B4 results in increased phosphorylation of STAT1 protein] (PMID 26298005)
- Methylthiouracil inhibits the reaction [lipopolysaccharide, Escherichia coli O111 B4 results in increased phosphorylation of STAT3 protein] (PMID 26298005)
- Methylthiouracil inhibits the reaction [lipopolysaccharide, Escherichia coli O111 B4 results in increased expression of TLR4 protein] (PMID 26298005)
- Methylthiouracil inhibits the reaction [lipopolysaccharide, Escherichia coli O111 B4 results in increased expression of TNF protein] (PMID 26298005)
- Methylthiouracil inhibits the reaction [lipopolysaccharide, Escherichia coli O111 B4 results in increased expression of VCAM1 mRNA] (PMID 26298005)
- Methylthiouracil inhibits the reaction [lipopolysaccharide, Escherichia coli O111 B4 results in increased expression of VCAM1 protein] (PMID 26298005)

Effects on cell and tissue processes:
- Methylthiouracil inhibits the reaction [lipopolysaccharide, Escherichia coli O111 B4 results in decreased endothelial cell-cell adhesion], in Human Umbilical Vein Endothelial Cells (PMID 26298005)
- Methylthiouracil inhibits the reaction [lipopolysaccharide, Escherichia coli O111 B4 results in increased positive regulation of neutrophil extravasation], in Human Umbilical Vein Endothelial Cells, Neutrophils, Cells, Cultured (PMID 26298005)
- Methylthiouracil inhibits the reaction [lipopolysaccharide, Escherichia coli O111 B4 results in increased positive regulation of p38MAPK cascade], in Human Umbilical Vein Endothelial Cells (PMID 26298005)
